Glaucoma, Open-Angle
Organism: Homo sapiens
Source: DisGeNet, disease

Members (11):
ATXN2, CAV1, CAV2, FNDC3B, FOXC1, MYOC, OPTN, PTGS2, TMCO1, TXNRD2, WDR36